Prazosin Predicted Metabolism Pathway (SMP0174674, PW176352)

Organism: Homo sapiens
Category: Metabolic

Description
Metabolites of sildenafil are predicted with biotransformer.

Proteins
Cytochrome P450 3A4 (CYP3A4, P08684)

Compounds and other labels in the diagram
Liver; Prazosin

References
PMID 35536252, PMID 11181494, PMID 3460094, PMID 3267210